# Kdr+Plxna1
Organism: Mus musculus

Ligands in cell-cell communication lists:
1. Sema6d (Semaphorin-6D): listed by LIANA mouse consensus